RHEA:78679: Sr(2+)(in) = Sr(2+)(out)

Left side:
- Sr(2+) [strontium(2+)] (inside): CHEBI:35104; formula Sr, charge 2; SMILES [Sr+2]
Right side:
- Sr(2+) [strontium(2+)] (outside): CHEBI:35104; formula Sr, charge 2; SMILES [Sr+2]
Reaction SMILES (left to right): [Sr+2]>>[Sr+2]
Status: approved, transport across a membrane, chemically balanced.

Enzymes curated in Swiss-Prot (8 proteins, 6 organisms):
- Homo sapiens (Human): GRIA1, Glutamate receptor 1 (P42261; by similarity); CLDN10, Claudin-10 (P78369; experimental; PMID:19383724)
- Mus musculus (Mouse): Gria1, Glutamate receptor 1 (P23818; by similarity); Cldn10, Claudin-10 (Q9Z0S6; experimental; PMID:19383724)
- Rattus norvegicus (Rat): Gria1, Glutamate receptor 1 (P19490; experimental; PMID:11773314, PMID:1709304)
- Bos taurus (Bovine): CLDN10, Claudin-10 (Q5E9L0; by similarity)
- Macaca fascicularis (Crab-eating macaque) (Cynomolgus monkey): GRIA1, Glutamate receptor 1 (Q38PU8; by similarity)
- Pongo abelii (Sumatran orangutan) (Pongo pygmaeus abelii): CLDN10, Claudin-10 (Q5R8E5; by similarity)

Literature: PMID:11773314
